Organism: Homo sapiens
Category: Metabolite Pathway / Drug Action

Compounds and other labels in the diagram:
Nortriptyline

Pathway: Nortriptyline Drug Metabolism Action Pathway (SMP0142990, PW144658)